Data on one enzyme class from the literature (BRENDA) (part 5 of 6)
Reaction: [(R)-3-hydroxybutanoate]n + H2O = [(R)-3-hydroxybutanoate]n-x + [(R)-3-hydroxybutanoate]x
Substrates and products in Pseudomonas putida: polyhydroxyalkanoate + H2O -> ? [Cai 2009]
Activators (+) in Pseudomonas putida: nitrogen (increase in phaZ transcription can be detected when the cells are cultured under polyhydroxyalkanoate production conditions in the presence of octanoate and a limited content of nitrogen) [de Eugenio 2008]; Octanoate (increase in phaZ transcription can be detected when the cells are cultured under polyhydroxyalkanoate production conditions in the presence of octanoate and a limited content of nitrogen) [de Eugenio 2008]
Variants in Pseudomonas putida: KTMQ01 (phaZ knockout mutant, Pseudomonas putida KTMQ01) [Cai 2009]
Molecular weight in Pseudomonas putida: 60800 Da (Pseudomonas putida KTMQ01, analyzed by gel permeation chromatography (GPC) using high-performance liquid chromatograph (HPLC) equipped with an Evaporated Light Scattering Detector (ELSD)) [Cai 2009]; 68910 Da (Pseudomonas putida KT2442, analyzed by gel permeation chromatography (GPC) using high-performance liquid chromatograph (HPLC) equipped with an Evaporated Light Scattering Detector (ELSD)) [Cai 2009]
Cloning in Pseudomonas putida: recombinant plasmids are introduced into Escherichia coli S17-1 by electroporation. Subsequently, they are introduced into Pseudomonas putida KT2442 via conjugation [Cai 2009]; expressed in Escherichia coli M15 [de Eugenio 2008]
Natural substrates and products in Stutzerimonas stutzeri: poly[(R)-3-hydroxybutyric acid] + H2O -> (R)-3-hydroxybutyric acid [Martinez-Tobin 2020]
Substrates and products in Stutzerimonas stutzeri: degradation activity of different rPhaZs is compared using a simple PHB plate-based method, adapted to test for various pH and temperatures [Martinez-Tobin 2020]
Localisation in Stutzerimonas stutzeri: extracellular [Martinez-Tobin 2020]
pH optimum in Stutzerimonas stutzeri: 7 (assay at) [Martinez-Tobin 2020]
pH range in Stutzerimonas stutzeri: 5.4-7 (inactive at pH 5.4, active at pH 7.0) [Martinez-Tobin 2020]
Temperature optimum in Stutzerimonas stutzeri: 37 °C (assay at) [Martinez-Tobin 2020]
Temperature range in Stutzerimonas stutzeri: 15-37 °C (inactive at 15°C, active at 37°C) [Martinez-Tobin 2020]
Cloning in Stutzerimonas stutzeri: gene phaZ, recombinant expression of C-terminally His-tagged enzyme in Escherichia coli strain Rosetta-gami B(DE3) from a vector including an N-terminal peIB leader sequence for periplasm localization of the protein [Martinez-Tobin 2020]
Purification in Stutzerimonas stutzeri: recombinant extracellular C-terminally His-tagged enzyme from Escherichia coli strain Rosetta-gami B(DE3) by nickel affinity chromatography and ultrafiltration [Martinez-Tobin 2020]
Substrates and products in Purpureocillium lilacinum: poly(3-hydroxybutyrate-co-3-hydroxyvalerate) + H2O -> ? [Sang 2006]
Localisation in Purpureocillium lilacinum: extracellular [Sang 2006]
Source tissue in Purpureocillium lilacinum: culture supernatant [Sang 2006]
Subunits in Purpureocillium lilacinum: x * 45000, SDS-PAGE [Sang 2006]
Molecular weight in Purpureocillium lilacinum: 45000 Da (x * 45000, SDS-PAGE) [Sang 2006]
pH optimum in Purpureocillium lilacinum: 7 [Sang 2006]
pH range in Purpureocillium lilacinum: 6-8 (pH 6.0: about 45% of maximal activity, pH 8.0: about 65% of maximal activity) [Sang 2006]
Temperature optimum in Purpureocillium lilacinum: 50 °C [Sang 2006]
Temperature range in Purpureocillium lilacinum: 40-55 °C (40°C: about 65% of maximal activity, 55°C: about 50% of maximal activity) [Sang 2006]
Thermal stability in Purpureocillium lilacinum: 40 °C (stable for at least 30 min at temperatures below) [Sang 2006]; 55 °C (decrease in activity above) [Sang 2006]
Natural substrates and products in Cupriavidus sp. T1: poly[(R)-3-hydroxybutyric acid] + H2O -> (R)-3-hydroxybutyric acid [Martinez-Tobin 2020]
Substrates and products in Cupriavidus sp. T1: degradation activity of different rPhaZs is compared using a simple PHB plate-based method, adapted to test for various pH and temperatures [Martinez-Tobin 2020]
Localisation in Cupriavidus sp. T1: extracellular [Martinez-Tobin 2020]
pH optimum in Cupriavidus sp. T1: 5.4 [Martinez-Tobin 2020]
Temperature optimum in Cupriavidus sp. T1: 37 °C (assay at) [Martinez-Tobin 2020]
Temperature range in Cupriavidus sp. T1: 15-37 °C (inactive at 15°C, active at 37°C) [Martinez-Tobin 2020]
Cloning in Cupriavidus sp. T1: gene phaZ, recombinant expression of C-terminally His-tagged enzyme in Escherichia coli strain Rosetta-gami B(DE3) from a vector including an N-terminal peIB leader sequence for periplasm localization of the protein [Martinez-Tobin 2020]
Purification in Cupriavidus sp. T1: recombinant extracellular C-terminally His-tagged enzyme from Escherichia coli strain Rosetta-gami B(DE3) by nickel affinity chromatography and ultrafiltration [Martinez-Tobin 2020]
Natural substrates and products in Streptomyces omiyaensis: the enzyme is active with medium-chain-length polyhydroxyalkanoate with 6 to 14 carbon atoms, e.g. poly(epsilon-caprolactone), EC 3.1.1.76, as well as with short-chain-length polyhydroxyalkanoates with 3 to 5 carbon atoms, but not with poly(ethylene succinate) and poly(L-lactide), substrate specificity in vivo, overview [Gangoiti 2012]; poly(3-hydroxybutyrate) + H2O -> ? [Gangoiti 2012]; poly(3-hydroxybutyrate-co-3-hydroxyvalerate) + H2O -> ? [Gangoiti 2012]; poly(3-hydroxypropionate) + H2O -> ? [Gangoiti 2012]
Function in Streptomyces omiyaensis: evolution (enzymes from actinobacteria and gammaproteobacteria seem to belong to different subgroups of the mcl PHA depolymerases, sequence comparisons, overview) [Gangoiti 2012]
Localisation in Streptomyces omiyaensis: extracellular [Gangoiti 2012]
Source tissue in Streptomyces omiyaensis: aerial mycelium [Gangoiti 2012]
pH optimum in Streptomyces omiyaensis: 9.5 (assay at) [Gangoiti 2012]
Temperature optimum in Streptomyces omiyaensis: 30 °C (assay at) [Gangoiti 2012]
Cloning in Streptomyces omiyaensis: gene phaZSomSO2, DNA and amino acid sequence determination and analysis [Gangoiti 2012]
Purification in Streptomyces omiyaensis: extracellular enzyme by gel filtration and adsorption chromatography [Gangoiti 2012]
Natural substrates and products in Marinobacter algicola: poly[(R)-3-hydroxybutyric acid] + H2O -> (R)-3-hydroxybutyric acid [Martinez-Tobin 2020]
Substrates and products in Marinobacter algicola: degradation activity of different rPhaZs is compared using a simple PHB plate-based method, adapted to test for various pH and temperatures [Martinez-Tobin 2020]
Localisation in Marinobacter algicola: extracellular [Martinez-Tobin 2020]
pH optimum in Marinobacter algicola: 7 (assay at) [Martinez-Tobin 2020]
Temperature optimum in Marinobacter algicola: 37 °C (assay at) [Martinez-Tobin 2020]
Cloning in Marinobacter algicola: gene phaZ, recombinant expression of C-terminally His-tagged enzyme in Escherichia coli strain Rosetta-gami B(DE3) from a vector including an N-terminal peIB leader sequence for periplasm localization of the protein [Martinez-Tobin 2020]
Purification in Marinobacter algicola: recombinant extracellular C-terminally His-tagged enzyme from Escherichia coli strain Rosetta-gami B(DE3) by nickel affinity chromatography, gel filtration and ultrafiltration [Martinez-Tobin 2020]
Natural substrates and products in Leptothrix sp. (in: Bacteria): poly[(R)-3-hydroxybutanoate]n + H2O -> poly[(R)-3-hydroxybutanoate]n-x + poly[(R)-3-hydroxybutanoate]x [Takeda 1998]
Substrates and products in Leptothrix sp. (in: Bacteria): poly(3-hydroxybutyric acid) + H2O -> ? [Takeda 1998]
Inhibitors (-) in Leptothrix sp. (in: Bacteria): dithiothreitol [Takeda 1998]
KM in Leptothrix sp. (in: Bacteria): for poly(3-hydroxybutanoate)n (0.018 mg/ml) [Takeda 1998]
Localisation in Leptothrix sp. (in: Bacteria): extracellular [Takeda 1998]
Source tissue in Leptothrix sp. (in: Bacteria): cell culture [Takeda 1998]
Subunits in Leptothrix sp. (in: Bacteria): monomer (1 * 104000, SDS-PAGE) [Takeda 1998]
Molecular weight in Leptothrix sp. (in: Bacteria): 104000 Da (gel filtration) [Takeda 1998]
Temperature optimum in Leptothrix sp. (in: Bacteria): 70 °C [Takeda 1998]
Purification in Leptothrix sp. (in: Bacteria): to homogeneity, single step chromatography [Takeda 1998]
Natural substrates and products in Bacillus thuringiensis: poly[(R)-3-hydroxybutanoate]n + H2O -> poly[(R)-3-hydroxybutanoate]n-x + poly[(R)-3-hydroxybutanoate]x (PhaZ can function as a PHB depolymerase in vivo) [Tseng 2006]
Substrates and products in Bacillus thuringiensis: inactive against p-nitrophenylpalmitate, tributyrin, and triolein [Tseng 2006]; p-nitrophenyl butyrate + H2O -> p-nitrophenol + butyrate [Tseng 2006]; p-nitrophenyl laurate + H2O -> p-nitrophenol + laurate [Tseng 2006]; p-nitrophenyldecanoate + H2O -> p-nitrophenol + decanoate [Tseng 2006]; poly[(R)-3-hydroxybutanoate]n + H2O -> poly[(R)-3-hydroxybutanoate]n-x + poly[(R)-3-hydroxybutanoate]x (purified His-tagged PhaZ can efficiently degrade trypsin-activated native poly-3-hydroxybutyrate granules as well as artificial amorphous poly-3-hydroxybutyrate granules and release 3-hydroxybutyrate monomer as a hydrolytic product, but it can not hydrolyze denatured semicrystalline poly-3-hydroxybutyrate) [Tseng 2006]
Localisation in Bacillus thuringiensis: intracellular [Tseng 2006]
Variants in Bacillus thuringiensis: S102A (mutant without poly[(R)-3-hydroxybutanoate]n hydrolyzing activity) [Tseng 2006]
Cloning in Bacillus thuringiensis: expression of His-tagged PhaZ and its variant in Escherichia coli JM109 [Tseng 2006]
Purification in Bacillus thuringiensis: purification of His-tagged PhaZ and its variant in Escherichia coli JM109 [Tseng 2006]
Substrates and products in Streptomyces kashimirensis: poly (3-hydroxybutyrate) + H2O -> ? [Shah 2008]
Molecular weight in Streptomyces kashimirensis: 37000 Da (SDS-PAGE shows two bands) [Shah 2008]; 45000 Da (SDS-PAGE shows two bands) [Shah 2008]
pH optimum in Streptomyces kashimirensis: 8 (assay at) [Shah 2008]
Temperature optimum in Streptomyces kashimirensis: 30 °C (assay at) [Shah 2008]
Purification in Streptomyces kashimirensis: PHB depolymerase was purified by gel permeation chromatography using Sephadex G-75 [Shah 2008]
Application in Streptomyces kashimirensis: biotechnology (the optimum production of PHB depolymerase is observed at pH 8 and 7, at 45°C, 1% substrate concentration and in the presence of lactose as an additional carbon source) [Shah 2008]
Substrates and products in Caldimonas manganoxidans: poly(4-hydroxybutyrate)n + H2O -> poly(4-hydroxybutyrate)n-x + poly(4-hydroxybutyrate)x [Lee 2018]; poly(butylene succinate-co-adipate)n + H2O -> ? [Lee 2018]; poly(caprolactone)n + H2O -> ? [Lee 2018]; poly(lactic acid)n + H2O -> ? [Lee 2018]
Localisation in Caldimonas manganoxidans: extracellular (recombinant enzyme) [Lee 2018]
Subunits in Caldimonas manganoxidans: x * 52000, calculated from sequence, x * 40000, SDS-PAGE [Lee 2018]
Cloning in Caldimonas manganoxidans: expression in Escherichia coli [Lee 2018]
Application in Caldimonas manganoxidans: degradation (the extra-cellular fraction of Escherichia coli expressing PhaZ exhibits a high poly(3-hydroxybutanoate) degradation rate. It takes 35 h to completely degrade oly(3-hydroxybutanoate) films, while Caldimonas manganoxidans takes 81 h. The coexpression of putative periplasmic substrate binding protein ORFCma further improves the PHB degradation. The enzyme is also able to degrade poly(lactic acid) polycaprolactone, and poly(butylene succinate-co-adipate)) [Lee 2018]
Natural substrates and products in Streptomyces anulatus: the enzyme is active with medium-chain-length polyhydroxyalkanoate with 6 to 14 carbon atoms, e.g. poly(epsilon-caprolactone), EC 3.1.1.76, as well as with short-chain-length polyhydroxyalkanoates with 3 to 5 carbon atoms, but not with poly(ethylene succinate) and poly(L-lactide), substrate specificity in vivo, overview [Gangoiti 2012]; poly(3-hydroxybutyrate) + H2O -> ? [Gangoiti 2012]; poly(3-hydroxybutyrate-co-3-hydroxyvalerate) + H2O -> ? [Gangoiti 2012]; poly(3-hydroxypropionate) + H2O -> ? [Gangoiti 2012]
Function in Streptomyces anulatus: evolution (enzymes from actinobacteria and gammaproteobacteria seem to belong to different subgroups of the mcl PHA depolymerases, sequence comparisons, overview) [Gangoiti 2012]
Localisation in Streptomyces anulatus: extracellular [Gangoiti 2012]
pH optimum in Streptomyces anulatus: 9.5 (assay at) [Gangoiti 2012]
Temperature optimum in Streptomyces anulatus: 30 °C (assay at) [Gangoiti 2012]
Natural substrates and products in Streptomyces atratus: the enzyme is active with medium-chain-length polyhydroxyalkanoate with 6 to 14 carbon atoms, EC 3.1.1.76, as well as with short-chain-length polyhydroxyalkanoates with 3 to 5 carbon atoms, but not with poly(ethylene succinate), poly(L-lactide), and poly(epsilon-caprolactone), substrate specificity in vivo, overview [Gangoiti 2012]; poly(3-hydroxybutyrate) + H2O -> ? [Gangoiti 2012]; poly(3-hydroxybutyrate-co-3-hydroxyvalerate) + H2O -> ? [Gangoiti 2012]; poly(3-hydroxypropionate) + H2O -> ? [Gangoiti 2012]
Function in Streptomyces atratus: evolution (enzymes from actinobacteria and gammaproteobacteria seem to belong to different subgroups of the mcl PHA depolymerases, sequence comparisons, overview) [Gangoiti 2012]
Localisation in Streptomyces atratus: extracellular [Gangoiti 2012]
pH optimum in Streptomyces atratus: 9.5 (assay at) [Gangoiti 2012]
Temperature optimum in Streptomyces atratus: 30 °C (assay at) [Gangoiti 2012]
Substrates and products in Streptomyces lydicus: poly(3-hydroxybutanoate) + H2O -> ? [Aly 2015]
Inhibitors (-) in Streptomyces lydicus: Cu2+ (1 mM, 30% residual activity) [Aly 2015]; EDTA (1 mM, 50% residual activity) [Aly 2015]; Fe2+ (1 mM, 90% residual activity) [Aly 2015]
Subunits in Streptomyces lydicus: x * 65000, SDS-PAGE [Aly 2015]
pH optimum in Streptomyces lydicus: 8 [Aly 2015]
Temperature optimum in Streptomyces lydicus: 45 °C [Aly 2015]
Application in Streptomyces lydicus: synthesis (growth at 45°C, in minimal medium (pH7.0) containing glucose and 0.3% poly(2-hydroxybutanoate) as enzyme inducer, enhances enzyme production. Maximum activity is obtained after 24 h of incubation) [Aly 2015]
Substrates and products in Sinorhizobium meliloti: poly-3-hydroxybutyrate + H2O -> ? [Trainer 2010]
Function in Sinorhizobium meliloti: malfunction (a phaZ mutant exhibits increased poly-3-hydroxybutyrate accumulation during free-living growth, even when grown under non-poly-3-hydroxybutyrate -inducing conditions. The phaZ mutant demonstrates no reduction in symbiotic capacity. This mutant also exhibits a decreased capacity to tolerate long-term carbon starvation, comparable to that of other poly-3-hydroxybutyrate cycle mutants. In contrast to other poly-3-hydroxybutyrate cycle mutants, the phaZ mutant does not exhibit any decrease in rhizosphere competitiveness, but it exhibits a significant increase in succinoglycan biosynthesis) [Trainer 2010]
Localisation in Sinorhizobium meliloti: intracellular [Trainer 2010]
Temperature optimum in Sinorhizobium meliloti: 30 °C (assay at) [Trainer 2010]
Cloning in Sinorhizobium meliloti: expressed in Escherichia coli as a His-tagged fusion protein [Trainer 2010]
Natural substrates and products in Streptomyces beijiangensis: the enzyme is active with medium-chain-length polyhydroxyalkanoate with 6 to 14 carbon atoms, e.g. poly(epsilon-caprolactone), EC 3.1.1.76, as well as with short-chain-length polyhydroxyalkanoates with 3 to 5 carbon atoms, but not with poly(ethylene succinate) and poly(L-lactide), substrate specificity in vivo, overview [Gangoiti 2012]; poly(3-hydroxybutyrate) + H2O -> ? [Gangoiti 2012]; poly(3-hydroxybutyrate-co-3-hydroxyvalerate) + H2O -> ? [Gangoiti 2012]
Function in Streptomyces beijiangensis: evolution (enzymes from actinobacteria and gammaproteobacteria seem to belong to different subgroups of the mcl PHA depolymerases, sequence comparisons, overview) [Gangoiti 2012]
Localisation in Streptomyces beijiangensis: extracellular [Gangoiti 2012]
pH optimum in Streptomyces beijiangensis: 9.5 (assay at) [Gangoiti 2012]
Temperature optimum in Streptomyces beijiangensis: 30 °C (assay at) [Gangoiti 2012]
Natural substrates and products in Alcaligenes faecalis AE122: poly[(R)-3-hydroxybutanoate]n + H2O -> poly[(R)-3-hydroxybutanoate]n-x + poly[(R)-3-hydroxybutanoate]x (product: main products: dimer and trimer) [Kita 1995]; poly[(R)-3-hydroxybutanoate]n + H2O -> poly[(R)-3-hydroxybutanoate]n-x + poly[(R)-3-hydroxybutanoate]x (consists of two domains of poly(3-hydroxybutyrate)-specific and poly(3-hydroxyvalerate)-specific binding) [Kita 1997]
Substrates and products in Alcaligenes faecalis AE122: poly(3-hydroxybutyrate-co-[12%]3-hydroxyvalerate)n + H2O -> poly(3-hydroxybutyrate-co-[12%]3-hydroxyvalerate)n-x + poly(3-hydroxybutyrate-co-[12%]3-hydroxyvalerate)n [Kita 1995]; poly(3-hydroxybutyrate-co-[9%]3-hydroxyvalerate)n + H2O -> poly(3-hydroxybutyrate-co-[9%]3-hydroxyvalerate)n-x + poly(3-hydroxybutyrate-co-[9%]3-hydroxyvalerate)n [Kita 1995]; poly(3-hydroxybutyric acid) + H2O -> ? [Kita 1995]; poly(3-hydroxyvalerate)n + H2O -> poly(3-hydroxyvalerate)n-x + poly(3-hydroxyvalerate) [Kita 1997]
Natural substrates and products in Streptomyces pulveraceus: the enzyme is active with medium-chain-length polyhydroxyalkanoate with 6 to 14 carbon atoms, e.g. poly(epsilon-caprolactone), EC 3.1.1.76, as well as with short-chain-length polyhydroxyalkanoates with 3 to 5 carbon atoms, but not with poly(ethylene succinate) and poly(L-lactide), substrate specificity in vivo, overview [Gangoiti 2012]; poly(3-hydroxybutyrate) + H2O -> ? [Gangoiti 2012]; poly(3-hydroxybutyrate-co-3-hydroxyvalerate) + H2O -> ? [Gangoiti 2012]
Function in Streptomyces pulveraceus: evolution (enzymes from actinobacteria and gammaproteobacteria seem to belong to different subgroups of the mcl PHA depolymerases, sequence comparisons, overview) [Gangoiti 2012]
Localisation in Streptomyces pulveraceus: extracellular [Gangoiti 2012]
pH optimum in Streptomyces pulveraceus: 9.5 (assay at) [Gangoiti 2012]
Substrates and products in Azotobacter chroococcum: PEG containing poly(3-hydroxybutyrate-co-3-hydroxyvalerate) + H2O -> ? (the relative substrate specificity of the i-PHA depolymerase of MAL-201 is poly(3-hydroxybutyric acid) > poly(3-hydroxybutyrate-co-3-hydroxyvalerate) > PHBVPEG copolymer) [Saha 2007]; poly(3-hydroxybutyrate-co-3-hydroxyvalerate) + H2O -> ? [Saha 2007]; poly(3-hydroxybutyric acid) + H2O -> ? [Saha 2007]
Localisation in Azotobacter chroococcum: intracellular [Saha 2007]
Natural substrates and products in Streptomyces exfoliatus DSM Z 41693: poly(3-hydroxybutyrate) + H2O -> ? [Garcia-Hidalgo 2012]
Substrates and products in Streptomyces exfoliatus DSM Z 41693: 4-nitrophenyl acetate + H2O -> 4-nitrophenol + acetate [Garcia-Hidalgo 2012]; 4-nitrophenyl butyrate + H2O -> 4-nitrophenol + butyrate [Garcia-Hidalgo 2012]; 4-nitrophenyl valerate + H2O -> 4-nitrophenol + valerate [Garcia-Hidalgo 2012]; poly(3-hydroxybutyrate-co-3-hydroxyvalerate) + H2O -> ? (with 5 or 12 mol% 3-hydroxyvalerate content) [Garcia-Hidalgo 2012]
Substrates and products in Pseudomonas mendocina DS04-T: the enzyme is also active on poly(epsilon-caprolactone), cf. EC 3.1.1.76, but not on poly(butylene succinate) and poly(lactic acid) [Mao 2013]; poly(3-hydroxybutyrate) + H2O -> ? [Mao 2013]; poly(3-hydroxybutyrate-co-3-hydroxyvalerate) + H2O -> ? [Mao 2013]; poly(3-hydroxybutyrate-co-4-hydroxybutyrate) + H2O -> ? [Mao 2013]; poly(lactic acid) + H2O -> ? [Mao 2013]
Substrates and products in Pseudomonas sp. DS1001a: poly (3-hydroxybutanoate) n + n H2O -> poly (3-hydroxybutanoate) n-1 + (R)-3-hydroxybutanoate [Li 2016]
Localisation in Pseudomonas sp. DS1001a: extracellular [Li 2016]
pH optimum in Pseudomonas sp. DS1001a: 8 [Li 2016]
Temperature optimum in Pseudomonas sp. DS1001a: 50 °C [Li 2016]
Application in Pseudomonas sp. DS1001a: degradation (About 8.58 g/l (R)-3-hydroxybutanoate is obtained after 8 h of incubation using extracellular PHB. The optimal conditions are 50°C and pH 8. Presence of CaCO3 increases (R)-3-hydroxybutanoate yields to 23.97 g/l by stabilizing the pH of the reaction system) [Li 2016]
Natural substrates and products in Comamonas sp.: poly[(R)-3-hydroxybutanoate]n + H2O -> poly[(R)-3-hydroxybutanoate]n-x + poly[(R)-3-hydroxybutanoate]x [Jendrossek 1995]
Localisation in Comamonas sp.: extracellular [Jendrossek 1995]
Source tissue in Comamonas sp.: cell culture [Jendrossek 1995]
Cloning in Comamonas sp.: expression in Escherichia coli [Jendrossek 1995]
Natural substrates and products in Agrobacterium sp. K-03: poly[(R)-3-hydroxybutanoate]n + H2O -> poly[(R)-3-hydroxybutanoate]n-x + poly[(R)-3-hydroxybutanoate]x [Nojima 1996]
Substrates and products in Agrobacterium sp. K-03: methyl (3R)-3-[[(3'R)-3'-hydroxybutanoyl]oxy]butanoate + H2O -> (R)-3-hydroxybutanoic acid + methyl-(R)-3-hydroxybutanoate + (R)-3-[[(3'R)-3'-hydroxybutanoyl]oxy]butanoic acid [Nojima 1996]; poly(3-hydroxybutyrate-co-[43%]3-hydroxyvalerate)n + H2O -> poly(3-hydroxybutyrate-co-[43%]3-hydroxyvalerate)n-x + poly(3-hydroxybutyrate-co-[43%]3-hydroxyvalerate) [Nojima 1996]; poly(3-hydroxybutyric acid) + H2O -> ? [Nojima 1996]
Natural substrates and products in Azohydromonas lata: poly[(R)-3-hydroxybutanoate]n + H2O -> poly[(R)-3-hydroxybutanoate]n-x + poly[(R)-3-hydroxybutanoate]x [Kim 1996]
Inhibitors (-) in Azohydromonas lata: citrate (depressed activity) [Kim 1996]; tyrosine (depressed activity) [Kim 1996]
Source tissue in Azohydromonas lata: cell culture [Kim 1996]
Natural substrates and products in Azospirillum brasilense: poly[(R)-3-hydroxybutanoate]n + H2O -> poly[(R)-3-hydroxybutanoate]n-x + poly[(R)-3-hydroxybutanoate]x [Kadouri 2003]
Localisation in Azospirillum brasilense: intracellular [Kadouri 2003]
Natural substrates and products in Streptomyces anulatus SL11: the enzyme is active with medium-chain-length polyhydroxyalkanoate with 6 to 14 carbon atoms, e.g. poly(epsilon-caprolactone), EC 3.1.1.76, as well as with short-chain-length polyhydroxyalkanoates with 3 to 5 carbon atoms, but not with poly(ethylene succinate) and poly(L-lactide), substrate specificity in vivo, overview [Gangoiti 2012]; poly(3-hydroxybutyrate) + H2O -> ? [Gangoiti 2012]; poly(3-hydroxybutyrate-co-3-hydroxyvalerate) + H2O -> ? [Gangoiti 2012]; poly(3-hydroxypropionate) + H2O -> ? [Gangoiti 2012]
Natural substrates and products in Streptomyces atratus SL2: the enzyme is active with medium-chain-length polyhydroxyalkanoate with 6 to 14 carbon atoms, EC 3.1.1.76, as well as with short-chain-length polyhydroxyalkanoates with 3 to 5 carbon atoms, but not with poly(ethylene succinate), poly(L-lactide), and poly(epsilon-caprolactone), substrate specificity in vivo, overview [Gangoiti 2012]; poly(3-hydroxybutyrate) + H2O -> ? [Gangoiti 2012]; poly(3-hydroxybutyrate-co-3-hydroxyvalerate) + H2O -> ? [Gangoiti 2012]; poly(3-hydroxypropionate) + H2O -> ? [Gangoiti 2012]
Natural substrates and products in Streptomyces omiyaensis SO2 CECT 7923: the enzyme is active with medium-chain-length polyhydroxyalkanoate with 6 to 14 carbon atoms, e.g. poly(epsilon-caprolactone), EC 3.1.1.76, as well as with short-chain-length polyhydroxyalkanoates with 3 to 5 carbon atoms, but not with poly(ethylene succinate) and poly(L-lactide), substrate specificity in vivo, overview [Gangoiti 2012]; poly(3-hydroxybutyrate) + H2O -> ? [Gangoiti 2012]; poly(3-hydroxybutyrate-co-3-hydroxyvalerate) + H2O -> ? [Gangoiti 2012]; poly(3-hydroxypropionate) + H2O -> ? [Gangoiti 2012]

Enzyme: EC 3.1.1.75: poly(3-hydroxybutyrate) depolymerase.
Protein in Pseudomonas putida: KT2442 and KTMQ01 [Cai 2009]; KT2442, derivative strain of the parental strain KT2440 [de Eugenio 2008]
Names used in Pseudomonas putida: PHA depolymerase [Cai 2009]; MCL-PHA depolymerase [de Eugenio 2008]; medium chain length polyhydroxyalkanoate depolymerase [de Eugenio 2008]; PhaZ [de Eugenio 2008]
Protein in Stutzerimonas stutzeri: phaZpst (O82950) (Pseudomonas stutzeri, isolated from seawater, Jogashima, Kanagawa Pref., Japan) [Martinez-Tobin 2020]
Names used in Stutzerimonas stutzeri: extracellular polyhydroxybutyrate depolymerase [Martinez-Tobin 2020]; PhaZ [Martinez-Tobin 2020]; phaZPst [Martinez-Tobin 2020]; PHB depolymerase [Martinez-Tobin 2020]
Protein in Purpureocillium lilacinum: studied in [Sang 2006]
Names used in Purpureocillium lilacinum: P(3HB) depolymerase [Sang 2006]
Protein in Cupriavidus sp. T1: isolated from activated sludge obtained from the Toba sewage-treatment plant, Kyoto, Japan [Martinez-Tobin 2020]
Names used in Cupriavidus sp. T1: extracellular polyhydroxybutyrate depolymerase [Martinez-Tobin 2020]; PhaZ [Martinez-Tobin 2020]; phaZCsp [Martinez-Tobin 2020]; PHB depolymerase [Martinez-Tobin 2020]
Protein in Streptomyces omiyaensis: isolated from soil, gene phaZSomSO2 [Gangoiti 2012]
Protein in Marinobacter algicola: MDG893_02490 (A6EXA3) (isolated from laboratory culture of dinoflagellate Gymnodinium catenatum YC499B15) [Martinez-Tobin 2020]
Names used in Marinobacter algicola: extracellular polyhydroxybutyrate depolymerase [Martinez-Tobin 2020]; PhaZ [Martinez-Tobin 2020]; phaZMal [Martinez-Tobin 2020]; PHB depolymerase [Martinez-Tobin 2020]
Protein in Leptothrix sp. (in: Bacteria): studied in [Takeda 1998]
Protein in Bacillus thuringiensis: subsp. israelensis ATCC 35646 [Tseng 2006]
Protein in Streptomyces kashimirensis: AF1 [Shah 2008]
Names used in Streptomyces kashimirensis: PHB-depolymerase [Shah 2008]; poly(3-hydroxybutyrate) depolymerase [Shah 2008]
Protein in Caldimonas manganoxidans: phaZ (Q9LBN6) [Lee 2018]
Names used in Caldimonas manganoxidans: PhaZ [Lee 2018]
Protein in Streptomyces anulatus: studied in [Gangoiti 2012]
Protein in Streptomyces atratus: studied in [Gangoiti 2012]
Protein in Streptomyces lydicus: studied in [Aly 2015]
Protein in Sinorhizobium meliloti: studied in [Trainer 2010]
Names used in Sinorhizobium meliloti: PhaZ [Trainer 2010]; poly(3-hydroxybutyrate) depolymerase [Trainer 2010]
Protein in Streptomyces beijiangensis: studied in [Gangoiti 2012]
Protein in Alcaligenes faecalis AE122: studied in [Kita 1995, Kita 1997]
Protein in Streptomyces pulveraceus: studied in [Gangoiti 2012]
Protein in Azotobacter chroococcum: studied in [Saha 2007]
Names used in Azotobacter chroococcum: i-PHA depolymerase [Saha 2007]
Protein in Streptomyces exfoliatus DSM Z 41693: gene phaZSex [Garcia-Hidalgo 2012]
Protein in Pseudomonas mendocina DS04-T: studied in [Mao 2013]
Protein in Pseudomonas sp. DS1001a: studied in [Li 2016]
Protein in Comamonas sp.: studied in [Jendrossek 1995]
Protein in Agrobacterium sp. K-03: studied in [Nojima 1996]
Protein in Azohydromonas lata: studied in [Kim 1996]
Protein in Azospirillum brasilense: phaZ (Q71KW6) [Kadouri 2003]
Names used in Azospirillum brasilense: PhaZ [Kadouri 2003]; poly-beta-hydroxybutyrate depolymerase [Kadouri 2003]
Protein in Streptomyces anulatus SL11: studied in [Gangoiti 2012]
Protein in Streptomyces atratus SL2: studied in [Gangoiti 2012]
Protein in Streptomyces omiyaensis SO2 CECT 7923: isolated from soil, gene phaZSomSO2 [Gangoiti 2012]

References:
[Jendrossek 1995] Jendrossek, D.; Backhaus, M.; Andermann, M. Characterization of the extracellular poly(3-hydroxybutyrate) depolymerase of Comamonas sp. and of its structural gene (1995), Can. J. Microbiol., 41, 160-169.
[Kita 1995] Kita, K.; Ishimaru, K.; Teraoka, M.; Yanase, H.; Kato, N. Properties of poly(3-hydroxybutyrate) depolymerase from a marine bacterium, Alcaligenes faecalis AE122 (1995), Appl. Environ. Microbiol., 61, 1727-1730.
[Kita 1997] Kita, K.; Mashiba, S.; Nagita, M.; Ishimaru, K.; Okamoto, K.; Yanase, H.; Kato, N. Cloning of poly(3-hydroxybutyrate) depolymerase from a marine bacterium, Alcaligenes faecalis AE122, and characterization of its gene product (1997), Biochim. Biophys. Acta, 1352, 113-122.
[Takeda 1998] Takeda, M.; Koizumi, J.I.; Yabe, K.; Adachi, K. Thermostable poly(3-hydroxybutyrate) depolymerase of a thermophilic strain of Leptothrix sp. isolated from a hot spring (1998), J. Ferment. Bioeng., 85, 375-380.
[Nojima 1996] Nojima, S.; Mineki, S.; Iida, M. Purification and characterization of extracellular poly(3-hydroxybutyrate) depolymerases produced by Agrobacterium sp. K-03 (1996), J. Ferment. Bioeng., 81, 72-75.
[Kim 1996] Kim, T.W.; Park, J.S.; Lee, Y.H. Enzymatic characteristics of biosynthesis and degradation of poly(beta-hydroxybutyrate) of Alcaligenes latus (1996), J. Microbiol. Biotechnol., 6, 425-431.
[Kadouri 2003] Kadouri, D.; Jurkevitch, E.; Okon, Y. Poly b-hydroxybutyrate depolymerase (PhaZ) in Azospirillum brasilense and characterization of a phaZ mutant (2003), Arch. Microbiol., 180, 309-318.
[Tseng 2006] Tseng, C.L.; Chen, H.J.; Shaw, G.C. Identification and characterization of the Bacillus thuringiensis phaZ gene, encoding new intracellular poly-3-hydroxybutyrate depolymerase (2006), J. Bacteriol., 188, 7592-7599.
[Saha 2007] Saha, S.P.; Patra, A.; Paul, A.K. Studies on intracellular degradation of polyhydroxyalkanoic acid-polyethylene glycol copolymer accumulated by Azotobacter chroococcum MAL-201 (2007), J. Biotechnol., 132, 325-330.
[Sang 2006] Sang, B.; Lee, W.; Hori, K.; Unno, H. Purification and characterization of fungal poly(3-hydroxybutyrate) depolymerase from Paecilomyces lilacinus F4-5 and enzymatic degradation of poly(3-hydroxybutyrate-co-3-hydroxyvalerate) film (2006), World J. Microbiol. Biotechnol., 22, 51-57.
[Cai 2009] Cai, L.; Yuan, M.Q.; Liu, F.; Jian, J.; Chen, G.Q. Enhanced production of medium-chain-length polyhydroxyalkanoates (PHA) by PHA depolymerase knockout mutant of Pseudomonas putida KT2442 (2009), Biores. Technol., 100, 2265-2270.
[de Eugenio 2008] de Eugenio, L.I.; Garcia, J.L.; Garcia, P.; Prieto, M.A.; Sanz, J.M. Comparative analysis of the physiological and structural properties of a medium chain length polyhydroxyalkanoate depolymerase from Pseudomonas putida KT2442 (2008), Eng. Life Sci., 8, 260-267.
[Shah 2008] Shah, A.A.; Hasan, F.; Hameed, A.; Ahmed, S. A novel poly(3-hydroxybutyrate)-degrading Streptoverticillium kashmirense AF1 isolated from soil and purification of PHB-depolymerase (2008), Acta Biol. Hung., 59, 489-499.
[Trainer 2010] Trainer, M.A.; Capstick, D.; Zachertowska, A.; Lam, K.N.; Clark, S.R.; Charles, T.C. Identification and characterization of the intracellular poly-3-hydroxybutyrate depolymerase enzyme PhaZ of Sinorhizobium meliloti (2010), BMC Microbiol., 10, 92.
[Garcia-Hidalgo 2012] Garcia-Hidalgo, J.; Hormigo, D.; Prieto, M.A.; Arroyo, M.; de la Mata, I. Extracellular production of Streptomyces exfoliatus poly(3-hydroxybutyrate) depolymerase in Rhodococcus sp. T104: determination of optimal biocatalyst conditions (2012), Appl. Microbiol. Biotechnol., 93, 1975-1988.
[Gangoiti 2012] Gangoiti, J.; Santos, M.; Prieto, M.A.; de la Mata, I.; Serra, J.L.; Llama, M.J. Characterization of a novel subgroup of extracellular medium-chain-length polyhydroxyalkanoate depolymerases from actinobacteria (2012), Appl. Environ. Microbiol., 78, 7229-7237.
[Mao 2013] Mao, H.; Jiang, H.; Su, T.; Wang, Z. Purification and characterization of two extracellular polyhydroxyalkanoate depolymerases from Pseudomonas mendocina (2013), Biotechnol. Lett., 35, 1919-1924.
[Lee 2018] Lee, M.; Liu, E.; Yang, C.; Hsiao, L.; Wu, T.; Li, S. Co-expression of ORFCma with PHB depolymerase (PhaZCma) in Escherichia coli induces efficient whole-cell biodegradation of polyesters (2018), Biotechnol. J., 13, 1700560 .
[Aly 2015] Aly, M.; Tork, S.; Qari, H.; Al-Seeni, M. Poly-beta-hydroxy butyrate depolymerase from Streptomyces lydicus MM10, isolated from wastewater sample (2015), Int. J. Agric. Biol., 17, 891-900 .
[Li 2016] Li, F.; Zhang, C.; Liu, Y.; Liu, D.; Xia, H.; Chen, S. Efficient production of (R)-3-hydroxybutyric acid by Pseudomonas sp. DS1001a and its extracellular poly(3-hydroxybutyrate) depolymerase (2016), Process Biochem., 51, 369-373 .
[Martinez-Tobin 2020] Martinez-Tobin, D.; Waters, B.; Elias, A.; Sauvageau, D. Streamlined production, purification, and characterization of recombinant extracellular polyhydroxybutyrate depolymerases (2020), MicrobiologyOpen, 9, e1001.